PKN1 (protein kinase N1)
Homo sapiens, CollecTRI2

Regulator class: transcription cofactor
Content: signed links from curated resources and from text mining of abstracts (ExTRI2); counts in brackets are statements of an increase or a decrease

Activated targets (21):
- ADIPOQ (adiponectin, C1Q and collagen domain containing): ExTRI2; PMID 37242297
- AR (androgen receptor): ExTRI2 (3 up, 0 down); PMID 12514133, 15375078
- CCND1 (cyclin D1): ExTRI2; PMID 28222172
- CEBPA (CCAAT enhancer binding protein alpha): ExTRI2; PMID 37242297
- CRYAB (crystallin alpha B): ExTRI2 (3 up, 0 down); PMID 9837746
- FABP4 (fatty acid binding protein 4): ExTRI2; PMID 37242297
- FOS (Fos proto-oncogene, AP-1 transcription factor subunit): ExTRI2; PMID 10843871
- HSPA4 (heat shock protein family A (Hsp70) member 4): ExTRI2; PMID 9837746
- HSPB1 (heat shock protein family B (small) member 1): ExTRI2; PMID 9837746
- MAPK14 (mitogen-activated protein kinase 14): ExTRI2; PMID 21224381
- MEF2A (myocyte enhancer factor 2A): ExTRI2; PMID 15980430
- MYOG (myogenin): ExTRI2 (2 up, 0 down); PMID 16584981, 16331689
- NPPA (natriuretic peptide A): ExTRI2 (4 up, 0 down); PMID 10843871
- PLD1 (phospholipase D1): ExTRI2 (2 up, 0 down); PMID 11259428
- PPARG (peroxisome proliferator activated receptor gamma): ExTRI2; PMID 37242297
- QRSL1 (glutaminyl-tRNA amidotransferase subunit QRSL1): ExTRI2 (2 up, 0 down); PMID 15980430
- SLC1A1 (solute carrier family 1 member 1): ExTRI2 (3 up, 0 down); PMID 33244074
- SRF (serum response factor): ExTRI2; PMID 30742064, 15980430
- TAGLN (transgelin): ExTRI2; PMID 15980430
- VGF (VGF nerve growth factor inducible): ExTRI2; PMID 7875312
- YAP1 (Yes1 associated transcriptional regulator): ExTRI2 (2 up, 0 down); PMID 37480215

Repressed targets (14):
- GSK3B (glycogen synthase kinase 3 beta): ExTRI2 (0 up, 2 down); PMID 38002281, 10873588
- MYF5 (myogenic factor 5): ExTRI2 (0 up, 2 down); PMID 30959082
- TRAF1 (TNF receptor associated factor 1): ExTRI2; PMID 18429822
- GRIA1 (glutamate ionotropic receptor AMPA type subunit 1): ExTRI2 (1 up, 1 down); PMID 33613259
- AKT1 (AKT serine/threonine kinase 1): ExTRI2 (0 up, 6 down); PMID 33613259, 23223530, 34942035, 29494346
- JPH2 (junctophilin 2): ExTRI2 (0 up, 2 down); PMID 29045568
- CASP3 (caspase 3): ExTRI2; PMID 38002281
- RHOA (ras homolog family member A): ExTRI2; PMID 8647255
- MEFV (MEFV innate immunity regulator, pyrin): ExTRI2 (0 up, 4 down); PMID 27569559, 27911947, 37787552, 31456795
- VIM (vimentin): ExTRI2; PMID 9175763
- NEUROD2 (neuronal differentiation 2): ExTRI2 (0 up, 4 down); PMID 33613259, 29494346
- ATP2A3 (ATPase sarcoplasmic/endoplasmic reticulum Ca2+ transporting 3): ExTRI2 (0 up, 2 down); PMID 29045568
- TNF (tumor necrosis factor): ExTRI2 (1 up, 2 down); PMID 18435913
- CDC25C (cell division cycle 25C): ExTRI2; PMID 17374997

Targets with no sign in the literature, given a positive sign by the database's default rules (9):
- MAPK8 (mitogen-activated protein kinase 8): ExTRI2; PMID 18429822
- EGFR (epidermal growth factor receptor): ExTRI2; PMID 21749319
- UPF1 (UPF1 RNA helicase and ATPase): ExTRI2; PMID 10554635
- ACTN1 (actinin alpha 1): ExTRI2; PMID 9030526
- PPP1R14A (protein phosphatase 1 regulatory inhibitor subunit 14A): ExTRI2; PMID 10924361
- NDUFV3 (NADH:ubiquinone oxidoreductase subunit V3): ExTRI2; PMID 9281354
- MARCKS (myristoylated alanine rich protein kinase C substrate): ExTRI2; PMID 8557118
- KRT8 (keratin 8): ExTRI2; PMID 36897022
- GFAP (glial fibrillary acidic protein): ExTRI2; PMID 9175763
